Curated chemical-gene interactions, Comparative Toxicogenomics Database
Organism: Mus musculus

The compound results in decreased expression of protein:
- Ngf (PMID 19937255)

Interactions in context:
- ABCB1A affects the transport of the compound (PMID 15100174)
- ABCB1B affects the transport of the compound (PMID 15100174)

Effects on cell and tissue processes:
- the compound results in decreased leukocyte degranulation, in Mast Cells (PMID 19937255)

Compound: epinastine (MeSH C053090)
